B0035.13, Protein B0035.13 (Caenorhabditis elegans)
===================================================

Lipid-related gene in the LIPID MAPS Proteome Database (LMP008244). Gene ID 178041. UniProt Q17437.

Synonyms: CELE_B0035.13
GO function: hydrolase activity (IEA)
GO process: lipid metabolic process (IEA)
Domains: Alpha/Beta hydrolase fold; Fungal lipase-like domain